Organism: Arabidopsis thaliana

Ligands in cell-cell communication lists:
1. ANX1 (Receptor-like protein kinase ANXUR1): listed by PlantPhoneDB; from orthologs
2. ANX2 (Receptor-like protein kinase ANXUR2): listed by PlantPhoneDB; from orthologs
3. AT1G23410: listed by PlantPhoneDB; from orthologs
4. AT1G24140: listed by PlantPhoneDB; from orthologs
5. AT1G59970: listed by PlantPhoneDB; from orthologs
6. AT2G21480: listed by PlantPhoneDB; from orthologs
7. AT2G23200: listed by PlantPhoneDB; from orthologs
8. AT2G36170: listed by PlantPhoneDB; from orthologs
9. AT2G39360: listed by PlantPhoneDB; from orthologs
10. AT4G39110: listed by PlantPhoneDB; from orthologs
11. AT5G24010: listed by PlantPhoneDB; from orthologs
12. AT5G38990: listed by PlantPhoneDB; from orthologs
13. AT5G39000: listed by PlantPhoneDB; from orthologs
14. AT5G39020: listed by PlantPhoneDB; from orthologs
15. AT5G39030: listed by PlantPhoneDB; from orthologs
16. AT5G61350: listed by PlantPhoneDB; from orthologs
17. ATMPK13: listed by PlantPhoneDB; from orthologs
18. HERK1 (Receptor-like protein kinase HERK 1): listed by PlantPhoneDB; from orthologs
19. HERK2: listed by PlantPhoneDB; from orthologs
20. HSP81-2: listed by PlantPhoneDB; from orthologs
21. HSP81-3: listed by PlantPhoneDB; from orthologs
22. HSP90.1: listed by PlantPhoneDB; from orthologs
23. Hsp81.4: listed by PlantPhoneDB; from orthologs
24. MMP: listed by PlantPhoneDB; from orthologs
25. MPK1 (Mitogen-activated protein kinase 1): listed by PlantPhoneDB; from orthologs
26. MPK10 (Mitogen-activated protein kinase 10): listed by PlantPhoneDB; from orthologs
27. MPK11 (Mitogen-activated protein kinase 11): listed by PlantPhoneDB; from orthologs
28. MPK12 (Mitogen-activated protein kinase 12): listed by PlantPhoneDB; from orthologs
29. MPK14 (Mitogen-activated protein kinase 14): listed by PlantPhoneDB; from orthologs
30. MPK2 (Mitogen-activated protein kinase 2): listed by PlantPhoneDB; from orthologs
31. MPK3 (Mitogen-activated protein kinase 3): listed by PlantPhoneDB; from orthologs
32. MPK4 (Mitogen-activated protein kinase 4): listed by PlantPhoneDB; from orthologs
33. MPK5 (Mitogen-activated protein kinase 5): listed by PlantPhoneDB; from orthologs
34. MPK6 (Mitogen-activated protein kinase 6): listed by PlantPhoneDB; from orthologs
35. MPK7 (Mitogen-activated protein kinase 7): listed by PlantPhoneDB; from orthologs
36. RALF1 (Protein RALF-like 1): listed by PlantPhoneDB; from STRING; from IntAct; from BIOGRID; from literature
37. RALF23 (Rapid alkalinization factor 23): listed by PlantPhoneDB; from STRING; from literature
38. THE1 (Receptor-like protein kinase THESEUS 1): listed by PlantPhoneDB; from orthologs
39. UBQ1: listed by PlantPhoneDB; from orthologs
40. UBQ10 (Polyubiquitin 10): listed by PlantPhoneDB; from orthologs
41. UBQ11 (Polyubiquitin 11): listed by PlantPhoneDB; from orthologs
42. UBQ14 (Polyubiquitin 14): listed by PlantPhoneDB; from orthologs
43. UBQ3 (Polyubiquitin 3): listed by PlantPhoneDB; from orthologs
44. UBQ5: listed by PlantPhoneDB; from orthologs
45. UBQ6: listed by PlantPhoneDB; from orthologs
46. UBQ9 (Polyubiquitin 9): listed by PlantPhoneDB; from orthologs

Receptor: FER
Protein name: Receptor-like protein kinase FERONIA